A KEGG ortholog group

Functional classification:
* KEGG Orthology (KO) > Not Included in Pathway or Brite > Unclassified: genetic information processing > Viral proteins

This ortholog is Straboviridae endonuclease.
KEGG ortholog K27632
